Automatic matches of the figure's words to Homo sapiens gene names (unchecked): ID3, CDK6, GSK3B, BCR, PTEN, MDM2, MDM4, BMF

Caption: Cooperating mutational events in MYC-driven lymphomagenesis and novel therapeutic opportunities.Notes: Continuous MYC expression is required for BL cell survival, as demonstrated by the apoptotic effect of the MYC inhibitor 10058-F4 on BL cell lines. (Inhibitors of various pathway components are indicated in red lettering throughout, and appropriate references citing potential therapeutic approaches are indicated.) As a defense against continuous, high-level MYC expression and lymphoma development, the induction of rate-limiting apoptosis is most efficient when both the p53 and the BIM-induced apoptosis pathways are activated simultaneously. BLs undergo mutational and epigenetic changes during tumorigenesis to inactivate either one of these tumor suppressor pathways. Mutational events include loss of the p53 activator p14ARF, mutation of p53, or an increase in expression of its upstream regulators MDM2 or MDM4, which target p53 for proteasomal degradation. The effect of MDM2 can be inhibited by nutlin in cells carrying wild type p53 resulting in p53 activation and apoptosis. Induction of the pro-apoptotic BH3-only protein BIM by MYC can be lost selectively in BL cells carrying mutant MYC protein. For example, MYC proteins mutated at Thr58 lose the ability to induce transcription of BIM. Transcription of BIM, or the p53 and TGF-β pro-apoptotic target gene PUMA, may also be suppressed through methylation of their promoters. BH3-mimetic compounds (ABT-737) are functionally similar to BIM and PUMA and have been shown to induce apoptosis of BL cell lines. Recent evidence has implicated signaling via PI3K/AKT/mTOR as being a critical cooperating oncogenic pathway in the development of BL. BL tumors display mutations in TCF3 (E2A), ID3, and the inhibitory phosphatase, PTEN, that function to increase “tonic” B-cell receptor signaling through PI3K. Tonic BCR signaling is used to describe low-level antigen-independent signaling by the B-cell receptor. TCF3 is a transcription factor normally regulated by ID3. Mutations in ID3 relieve repression of TCF3, resulting in TCF3-mediated expression of heavy and light immunoglobulin chains components of the BCR and increased BCR signaling. Cyclin D3 mutations are also recurrent, and BL cells are dependent on cyclin D/CDK6 activity for proliferation. The stability of MYC itself is regulated by proteolysis through the ubiquitin/proteasome pathway. Targeting MYC for degradation is dependent on GSK3β-mediated phosphorylation of Thr58. MYC may be stabilized in BL either through a Thr58–alanine mutational substitution, or through GSK3β inactivation by the cooperating PI3K pathway. Selectively blocking of PI3K, AKT, and/or mTOR signaling using various inhibitors (shown in red) correlates with induction of BL cell apoptosis. In addition, mTORC1/2 signaling through 4E-BP1 and eIF4E (not shown) is required for 5’ cap-dependent protein translation. Blocking 4EBP-1 activity using selective inhibitors (PP242 or BEZ235) decreases the expression of the prosurvival factor MCL-1 and MYC (short-lived proteins requiring continuous 5’ cap-dependent protein translation for maintenance of expression), or induces BMF as a cellular stress response.Abbreviations: CDK6, cyclin-dependent kinase 6; TCF3, transcription factor 3; BCR, B-cell receptor; GSK3β, glycogen synthase kinase 3β; Thr58, threonine 58; PTEN, phosphatase and tensin homolog; MDM2, mouse double minute 2 homolog; MDM4, mouse double minute 4 homolog; PI3K, phosphoinositide 3-kinase; PUMA, p53-upregulated modulator of apoptosis; TGF, transforming growth factor; mTOR, mammalian target of rapamycin; MCL-1, induced myeloid leukemia cell differentiation protein; S6K, ribosomal protein S6 kinase; BL, Burkitt’s lymphoma; BH3, Bcl-2 homology 3.
Paper: Developments in Burkitt’s lymphoma: novel cooperations in oncogenic MYC signaling. Lindsay C Spender, et al. Cancer Manag Res. 2014;6:27-38. PMC3890408, F2
Pathway figure: Cooperating mutational events in MYC-driven lymphomagenesis and novel therapeutic opportunities.Notes: Continuous MYC expression is required for BL cell survival, as demonstrated by the apoptotic effect of the MYC inhibitor 10058-F4 on BL cell lines
